A drug

Properties:
* Formula: C11H17NO
* Exact mass: 179.1310
* Mol weight: 179.26

Efficacy:
* Antiarrhythmic, Sodium channel blocker

Targets:
* SCN1A
* SCN2A
* SCN3A
* SCN4A
* SCN5A
* SCN8A
* SCN9A
* SCN10A
* SCN11A

Pathways of the targets:
* Adrenergic signaling in cardiomyocytes (hsa04261)
* Dopaminergic synapse (hsa04728)

Metabolism:
* Enzyme: CYP1A2, CYP2D6

Class:
* Cardiovascular agent
* DG01653  Antiarrhythmics
* DG01652  Class I antiarrhythmic agent
* DG01651  Class Ib antiarrhythmic agent
* Metabolizing enzyme substrate
* DG01892  CYP1A2 substrate
* DG01644  CYP2D6 substrate

This drug is Mexiletine (INN).
KEGG drug D08215

Classification:
* Anatomical Therapeutic Chemical (ATC) classification > C CARDIOVASCULAR SYSTEM > C01 CARDIAC THERAPY > C01B ANTIARRHYTHMICS, CLASS I AND III > C01BB Antiarrhythmics, class Ib > C01BB02 Mexiletine
* Drug groups > Cardiovascular agent > DG01653  Antiarrhythmics > DG01652  Class I antiarrhythmic agent > DG01651  Class Ib antiarrhythmic agent > DG00197  Mexiletine
* Drug groups > Metabolizing enzyme substrate > DG01892  CYP1A2 substrate > DG00197  Mexiletine
* Drug groups > Metabolizing enzyme substrate > DG01644  CYP2D6 substrate > DG00197  Mexiletine
* Target-based classification of drugs > Ion channels > Voltage-gated ion channels > Sodium channels > SCN1A
* Target-based classification of drugs > Ion channels > Voltage-gated ion channels > Sodium channels > SCN2A
* Target-based classification of drugs > Ion channels > Voltage-gated ion channels > Sodium channels > SCN3A
* Target-based classification of drugs > Ion channels > Voltage-gated ion channels > Sodium channels > SCN4A
* Target-based classification of drugs > Ion channels > Voltage-gated ion channels > Sodium channels > SCN5A
* Target-based classification of drugs > Ion channels > Voltage-gated ion channels > Sodium channels > SCN8A
* Target-based classification of drugs > Ion channels > Voltage-gated ion channels > Sodium channels > SCN9A
* Target-based classification of drugs > Ion channels > Voltage-gated ion channels > Sodium channels > SCN10A
* Target-based classification of drugs > Ion channels > Voltage-gated ion channels > Sodium channels > SCN11A
* Drug metabolizing enzymes and transporters [br08309.html] > Drug metabolizing enzymes

Comment:
* Same as: C07220
* ATC code: C01BB02
* Chemical structure group: DG00197
* Product (DG00197): D00639<JP/US>

Cross-references:
* CAS: 31828-71-4
* PubChem: 96024903
* ChEBI: 6916
* LigandBox: D08215
* J-GLOBAL: J19.958C
